Hdgfl2 (MGI:MGI:1194492)
Organism: Mus musculus
Type: Gene Ontology causal activity model

Annotated activities:
- Hdgfl2 has chromatin binding [direct assay: PMID 22212508]
- Hdgfl2 has not chromatin binding [direct assay: PMID 22212508]
- Hdgfl2 has protein binding; input Hdgf [physical interaction: PMID 22212508]
Other statements:
- Hdgfl2 (located in nucleus) [direct assay: PMID 22212508]